Subunit: ORC5
Organism: Homo sapiens

Complexes listed under this subunit:
- ORC5 x2, ORC4 x2, ORC1 x2 [PDB; PDB:5uj7]
- ORC5-ORC1 complex: ORC5, ORC1 [CORUM, Compleat; PMID 15448696]
- HT_DM_Cluster56: ORC5, GSK3A, GSK3B, TTC3, ATG16L1, NT5DC3, ATG16L2, ATG5, NT5DC2, GSKIP [Compleat; PMID 22036573]